G7729 (Choline-phosphate cytidylyltransferase, P13259), Saccharomyces cerevisiae S288c

Lipid metabolism enzyme curated in SwissLipids (SLP:000000069). Curated reactions: 1.

1. CTP + H+ + phosphocholine => CDP-choline + diphosphate (RHEA:18998)